Pathway: N(7)-methylguanine-tRNA biosynthesis
Organism: Polaromonas sp. (strain JS666 / ATCC BAA-500)

Class: tRNA modification

Member: tRNA (guanine-N(7)-)-methyltransferase, gene trmB (Bpro_2905), UniProt Q129H3, EC 2.1.1.33
  guanosine(46) in tRNA + S-adenosyl-L-methionine = N(7)-methylguanosine(46) in tRNA + S-adenosyl-L-homocysteine [RHEA:42708]
  Evidence for the pathway: by sequence model
